Relations of Homo sapiens HTR2A in Comparative Toxicogenomics Database, through Pathway Commons
Gene-to-gene relations here were derived automatically, often by joining two papers through a shared chemical. They need not mean that one gene acts on the other.

HTR2A controls expression of IL6 [PMID 11076827]; PRL [PMID 19997080].
HTR2A has its state changed by A2M [PMID 27262837, 29294249]; ABCB1 [PMID 7520908, 12191584, 16314884, 16948927, 17541883, 18708991 and 6 more]; CAT [PMID 11435997, 16314884]; CYP2D6 [PMID 7520908, 10639689, 12191584, 15089809, 16314884, 16948927 and 9 more]; CYP3A5 [PMID 7520908, 12191584, 16314884, 16948927, 20332423, 22437487]; HTR1D [PMID 16314884, 17203304]; ITGB3 [PMID 16314884, 16724005, 17203304]; MAOA [PMID 16314884, 18405062]; PARP1 [PMID 16314884, 21990073]; SLC6A4 [PMID 16314884, 17203304]; TPH1 [PMID 16314884, 17203304, 18405062].
HTR2A is affected by 1-(3-chlorophenyl)piperazine; 2,2',5,5'-tetrachlorobiphenyl [PMID 36804509]; 2-(4-iodo-2,5-dimethoxyphenyl)-1-methylethylamine; 3,4-methylenedioxymethamphetamine [PMID 29458138]; Arsenic [PMID 25304211]; Bardoxolone methyl [PMID 28790194]; CGP 52608 [PMID 28238834]; N,N-dimethyltryptamine; N-desmethylclozapine [PMID 14751426]; aripiprazole [PMID 16314884]; aristolochic acid A [PMID 33212167]; benzo[a]pyrene [PMID 27901495]; cisplatin [PMID 34560070]; clozapine [PMID 16314884]; cyproheptadine; fenfluramine; fluphenazine; haloperidol; hexadecanoic acid [PMID 27133527]; ketanserin [PMID 22048642]; lithium chloride [PMID 23527032]; olanzapine; paliperidone palmitate; picloram [PMID 34516295]; progesterone [PMID 20726854, 21540246].
HTR2A is affected by quetiapine fumarate [PMID 16314884]; raloxifene hydrochloride [PMID 14699072]; risperidone; ritanserin; sarpogrelate; serotonin; spiperone [PMID 2891550]; tamoxifen [PMID 14699072]; tebuconazole [PMID 30458266]; temozolomide [PMID 31758290]; tetrachloromethane [PMID 12832660, 16644059, 35202708]; tributylstannane [PMID 29580985]; tryptamine; valproic acid [PMID 29154799]; ziprasidone [PMID 16314884].
HTR2A is in a complex with CNR1; RORA.